Relations of Homo sapiens PPAT in PathBank, through Pathway Commons
Pathway Commons derived these pairs by rule from the database's reactions. Any PMIDs belong to those reactions, and may not test the pair.

PPAT catalyses a step that follows the step catalysed by ASNS; EPRS1; FTCD; GGT1; GOT1; SLC1A5 [PMID 762062, 4348202, 4726295, 8106516, 8380692, 8702519 and 4 more]; TAT.
PPAT catalyses a step that precedes the step catalysed by ASNS; EPRS1 [PMID 762062, 4348202, 4726295, 8106516, 8188258, 8380692 and 1 more]; FPGS [PMID 762062, 1409616, 4348202, 4726295, 8106516, 8380692 and 4 more]; FTCD; GOT1 [PMID 2225456, 3346220, 6930651, 7113743, 7460273, 8106516 and 4 more]; TAT.